Ethylene signaling
Ethylene signaling in plants. Brad M. Binder. J Biol Chem. 2020 May 29;295(22):7710-7725. PMC7261785, F3

Model for ethylene signaling. RAN1 is a copper transporter that delivers copper to the lumen of the ER, where it is required for the biogenesis of the receptors and is used as a cofactor by the receptors to bind ethylene. A, in the absence of ethylene, the receptors signal to CTR1, which phosphorylates EIN2. This results in the ubiquitination of EIN2 by an SCF E3 containing the ETP1/2 F-box proteins, leading to EIN2 degradation by the proteasome. Because EIN2 levels are low, an SCF-E3 containing the EBF1/2 F-box proteins ubiquitinates EIN3 and EIL1, leading to their degradation by the proteasome and preventing them from affecting transcription in the nucleus. B, in the presence ethylene, the receptors bind ethylene via a copper cofactor. The binding of ethylene is modeled to cause a conformational change that either reduces CTR1 kinase activity or, as shown, results in CTR1 being sequestered by the receptors so that CTR1 can no longer phosphorylate EIN2. The reduction in EIN2 phosphorylation results in less EIN2 ubiquitination and an increase in EIN2 levels. An unknown protease cleaves EIN2, releasing the C-terminal end (EIN2-C) from the N-terminal end (EIN2-N). One fate of EIN2-C is to bind the RNAs for EBF1 and EBF2 and become sequestered in processing bodies (P-bodies). The reduction of EBF1/2 results in less ubiquitination of EIN3 and EIL1, causing higher EIN3/EIL1 levels. The other fate of EIN2-C is to translocate to the nucleus, where it increases the transcriptional activity of EIN3/EIL1 via ENAP1. This leads to numerous transcriptional changes. In parallel with this pathway, phosphoryl transfer from a conserved histidine in the ETR1 DHp domain to an aspartate in the receiver domain occurs. This is followed by phosphoryl transfer from this residue to AHPs and finally ARRs resulting in transcriptional changes.

Candidate Homo sapiens genes, from OCR of the figure and alias matching: EBF1
